Ligand: ambrisentan
Type: synthetic organic, approved drug

Targets:
ETA receptor [EDNRA] (antagonist, selective; pIC50 7.7; human; PMID 15139756)
ETA receptor [EDNRA] (antagonist, selective; pA2 7.1; human; PMID 15139756)
ETB receptor [EDNRB] (antagonist; pIC50 5.9; human; PMID 15139756)